Target: FIS1
Organism: Homo sapiens
Identifier: Q9Y3D6
Protein name: Mitochondrial fission 1 protein

Regulation collected from pathway and interaction resources:
MARCHF5 (E3 ubiquitin-protein ligase MARCHF5) inhibits FIS1 [HPRD, SIGNOR, SPIKE; PMID 16874301]
hsa-miR-483-5p targets the mRNA of FIS1 [miRTarBase; PMID 25843291]
Binding partners, no direction known: BCAP31 [HINT, IntAct; PMID 21183955]; FIS1 [HINT, HPRD; PMID 14705031]; UBC [HPRD, SPIKE; PMID 16874301]

Intercellular roles and location: intracellular, transmembrane, transmembrane predicted